Lysolecithin cell membrane integration, increased
Key event 2264, AOP-Wiki

Level of organisation: Cellular
Upstream events: Lysolecithin, increased
Downstream events: Oligodendrocyte death, increased
Taxa (evidence): Homo sapiens
Sex: Unspecific

Part of:
- Inhibition of neuropathy target esterase leading to delayed neuropathy via lysolecithin cell membrane integration (AOP 543, as key event)

How it works:
Lysophospholipids, including LPC, are widely distributed signaling molecules that regularly interact with cellular membranes. While their presence helps maintain cellular function, usually only small amounts are found in the cell membrane itself (D’Arrigo & Servi, 2010). At high concentrations, however, lysophospholipids undergo increased incorporation into cell membranes which affects their integrity (Farooqui, Horrocks, & Farooqui, 2000; Tan, Ramesh, Toh, & Nguyen, 2020). LPC specifically has been shown to integrate into cell membranes of glial cells in the CNS when present at elevated levels, and that this accumulation can further lead to increased membrane permeability which is harmful to the cells (Elamrani & Blume, 1982; Plemel, et al., 2018).

References:
D’Arrigo, P., & Servi, S. (2010). Synthesis of Lysophospholipids. Molecules, 15(3), 1354–1377.
Elamrani, K., & Blume, A. (1982). Incorporation Kinetics of Lysolecithin into Lecithin Vesicles. Kinetics of Lysolecithin-Induced Vesicle Fusion. Biochemistry, 21(3), 521-526.
Farooqui, A. A., Horrocks, L. A., & Farooqui, T. (2000). Glycerophospholipids in brain: their metabolism, incorporation into membranes, functions, and involvement in neurological disorders. Chemistry and Physics of Lipids, 106(1), 1-29.
Plemel, J. R., Michaels, N. J., Weishaupt, N., Caprariello, A. V., Keough, M. B., Rogers, J. A., . . . Yong, V. W. (2018). Mechanisms of lysophosphatidylcholine-induced demyelination: A primary lipid disrupting myelinopathy. Glia, 66(2), 327-347.
Tan, S. T., Ramesh, T., Toh, X. R., & Nguyen, L. N. (2020). Emerging roles of lysophospholipids in health and disease. Progress in Lipid Research, 80, 101068.